MAML2 (mastermind-like 2 (Drosophila))
Signalling relations curated in SPIKE. Organism: Homo sapiens.

Member of: MAML (family)
Upstream: ATM regulates (effect not stated) MAML2 by phosphorylation [Matsuoka 2007, PMID 17525332]
Interacts with: NOTCH4 [PMID 12370315]; NOTCH3 [PMID 12370315]; NOTCH2 [PMID 12370315]; NOTCH1 [PMID 12370315]